# P2Y12 mutation
KEGG variant 64805v1, Homo sapiens
Type: Loss of function
Gene: P2RY12  P2Y purinoceptor 12

[Variations]
- mutations; OmimVar: 600515

[Networks]
- Efferocytosis (nt06535)
- Neuroactive ligand signaling (nt06544)

[Diseases]
- Bleeding disorder platelet-type (H01235)

[References]
- Cattaneo M et al. Molecular bases of defective signal transduction in the platelet P2Y12 receptor of a patient with congenital bleeding. Proc Natl Acad Sci U S A 100:1978-83 (2003) PMID:12578987
